Mrpl3 (MGI:MGI:2137204)
Organism: Mus musculus
Type: Gene Ontology causal activity model

Annotated activities:
- Mrpl3 acts causally upstream of or within translation [sequence orthology: GO_REF:0000008]
- Mrpl3 has structural constituent of ribosome [sequence orthology: GO_REF:0000008]
Other statements:
- Mrpl3 (located in mitochondrion (part of brain)) [high throughput direct assay: PMID 14651853]
- Mrpl3 (located in mitochondrion (part of heart)) [high throughput direct assay: PMID 14651853]
- Mrpl3 (located in mitochondrion (part of liver)) [high throughput direct assay: PMID 14651853]
- Mrpl3 (located in mitochondrion (part of metanephros)) [high throughput direct assay: PMID 14651853]
- Mrpl3 (located in mitochondrion) [high throughput direct assay: PMID 18614015]
- Mrpl3 (part of mitochondrial large ribosomal subunit) [sequence orthology: GO_REF:0000008]